RHEA:12540: alanine--tRNA ligase (part 3 of 3)

Enzyme classification: EC 6.1.1.7, alanine--tRNA ligase
Equation: tRNA(Ala) + L-alanine + ATP = L-alanyl-tRNA(Ala) + AMP + diphosphate
Left side:
- tRNA(Ala): GENERIC:9657; reactive part AMP 3'-end residue (CHEBI:78442)
- L-alanine [L-alanine zwitterion]: CHEBI:57972; formula C3H7NO2, charge 0; SMILES C[C@H]([NH3+])C(=O)[O-]
- ATP [ATP(4−)]: CHEBI:30616; formula C10H12N5O13P3, charge -4; SMILES Nc1ncnc2c1ncn2[C@@H]1O[C@H](COP(=O)([O-])OP(=O)([O-])OP(=O)([O-])[O-])[C@@H](O)[C@H]1O
Right side:
- L-alanyl-tRNA(Ala): GENERIC:9923; reactive part 3'-(L-alanyl)adenylyl group (CHEBI:78497)
- AMP [adenosine 5'-monophosphate(2−)]: CHEBI:456215; formula C10H12N5O7P, charge -2; SMILES Nc1ncnc2c1ncn2[C@@H]1O[C@H](COP(=O)([O-])[O-])[C@@H](O)[C@H]1O
- diphosphate [diphosphate(3−)]: CHEBI:33019; formula HO7P2, charge -3; SMILES O=P([O-])([O-])OP(=O)([O-])O
Reaction SMILES (left to right): *P(=O)([O-])OC[C@H]1O[C@@H](N2C=NC3=C(N)N=CN=C32)[C@H](O)[C@@H]1O.C[C@H]([NH3+])C(=O)[O-].NC1=NC=NC2=C1N=CN2[C@@H]1O[C@H](COP(=O)([O-])OP(=O)([O-])OP(=O)([O-])[O-])[C@@H](O)[C@H]1O>>*P(=O)([O-])OC[C@H]1O[C@@H](N2C=NC3=C(N)N=CN=C32)[C@H](O)[C@@H]1OC(=O)[C@H](C)[NH3+].NC1=NC=NC2=C1N=CN2[C@@H]1O[C@H](COP(=O)([O-])[O-])[C@@H](O)[C@H]1O.O=P([O-])([O-])OP(=O)([O-])O
Status: approved, chemically balanced.
Gene Ontology function: GO:0004813 alanine-tRNA ligase activity
Cross-references: EcoCyc ALANINE--TRNA-LIGASE-RXN; MetaCyc ALANINE--TRNA-LIGASE-RXN; KEGG R03038

- Prochlorococcus marinus (strain NATL1A): alaS, Alanine--tRNA ligase (A2BZG2; by sequence model)
- Prochlorococcus marinus (strain NATL2A): alaS, Alanine--tRNA ligase (Q46I13; by sequence model)
- Prochlorococcus marinus (strain SARG / CCMP1375 / SS120): alaS, Alanine--tRNA ligase (Q7VEG5; by sequence model)
- Prochlorococcus marinus subsp. pastoris (strain CCMP1986 / NIES-2087 / MED4): alaS, Alanine--tRNA ligase (Q7V3N0; by sequence model)
- Protochlamydia amoebophila (strain UWE25): alaS, Alanine--tRNA ligase (Q6MB06; by sequence model)
- Pseudoalteromonas atlantica (strain T6c / ATCC BAA-1087): alaS, Alanine--tRNA ligase (Q15RG5; by sequence model)
- Pseudoalteromonas translucida (strain TAC 125): alaS, Alanine--tRNA ligase (Q3ILF3; by sequence model)
- Pseudomonas aeruginosa (strain ATCC 15692 / DSM 22644 / CIP 104116 / JCM 14847 / LMG 12228 / 1C / PRS 101 / PAO1): alaS, Alanine--tRNA ligase (Q9I553; by sequence model)
- Pseudomonas aeruginosa (strain UCBPP-PA14): alaS, Alanine--tRNA ligase (Q02I63; by sequence model)
- Pseudomonas entomophila (strain DSM 28517 / CCUG 61470 / CECT 7985 / L48): alaS, Alanine--tRNA ligase (Q1I6Z8; by sequence model)
- Pseudomonas fluorescens (strain ATCC BAA-477 / NRRL B-23932 / Pf-5): alaS, Alanine--tRNA ligase (Q4K843; by sequence model)
- Pseudomonas fluorescens (strain Pf0-1): alaS, Alanine--tRNA ligase (Q3K892; by sequence model)
- Pseudomonas paraeruginosa (strain DSM 24068 / PA7) (Pseudomonas aeruginosa (strain PA7)): alaS, Alanine--tRNA ligase (A6VA71; by sequence model)
- Pseudomonas putida (strain ATCC 47054 / DSM 6125 / CFBP 8728 / NCIMB 11950 / KT2440): alaS, Alanine--tRNA ligase (Q88EI8; by sequence model)
- Pseudomonas putida (strain ATCC 700007 / DSM 6899 / JCM 31910 / BCRC 17059 / LMG 24140 / F1): alaS, Alanine--tRNA ligase (A5W0D9; by sequence model)
- Pseudomonas putida (strain GB-1): alaS, Alanine--tRNA ligase (B0KR43; by sequence model)
- Pseudomonas putida (strain W619): alaS, Alanine--tRNA ligase (B1JCG9; by sequence model)
- Pseudomonas savastanoi pv. phaseolicola (strain 1448A / Race 6) (Pseudomonas syringae pv. phaseolicola (strain 1448A / Race 6)): alaS, Alanine--tRNA ligase (Q48G25; by sequence model)
- Pseudomonas syringae pv. syringae (strain B728a): alaS, Alanine--tRNA ligase (Q4ZQI4; by sequence model)
- Pseudomonas syringae pv. tomato (strain ATCC BAA-871 / DC3000): alaS, Alanine--tRNA ligase (Q885J0; by sequence model)
- Pseudothermotoga lettingae (strain ATCC BAA-301 / DSM 14385 / NBRC 107922 / TMO) (Thermotoga lettingae): alaS, Alanine--tRNA ligase (A8F866; by sequence model)
- Psychrobacter arcticus (strain DSM 17307 / VKM B-2377 / 273-4): alaS, Alanine--tRNA ligase (Q4FRQ0; by sequence model)
- Psychrobacter cryohalolentis (strain ATCC BAA-1226 / DSM 17306 / VKM B-2378 / K5): alaS, Alanine--tRNA ligase (Q1QA88; by sequence model)
- Psychrobacter sp. (strain PRwf-1): alaS, Alanine--tRNA ligase (A5WFW1; by sequence model)
- Psychromonas ingrahamii (strain DSM 17664 / CCUG 51855 / 37): alaS, Alanine--tRNA ligase (A1T001; by sequence model)
- Pyrobaculum aerophilum (strain ATCC 51768 / DSM 7523 / JCM 9630 / CIP 104966 / NBRC 100827 / IM2): alaS, Alanine--tRNA ligase (Q8ZSV6; by sequence model)
- Pyrobaculum arsenaticum (strain DSM 13514 / JCM 11321 / PZ6): alaS, Alanine--tRNA ligase (A4WN07; by sequence model)
- Pyrobaculum calidifontis (strain DSM 21063 / JCM 11548 / VA1): alaS, Alanine--tRNA ligase (A3MXP1; by sequence model)
- Pyrobaculum islandicum (strain DSM 4184 / JCM 9189 / GEO3): alaS, Alanine--tRNA ligase (A1RT13; by sequence model)
- Pyrobaculum neutrophilum (strain DSM 2338 / JCM 9278 / NBRC 100436 / V24Sta) (Thermoproteus neutrophilus): alaS, Alanine--tRNA ligase (B1YDH4; by sequence model)
- Pyrococcus abyssi (strain GE5 / Orsay): alaS, Alanine--tRNA ligase (Q9UY36; by sequence model)
- Pyrococcus furiosus (strain ATCC 43587 / DSM 3638 / JCM 8422 / Vc1): alaS, Alanine--tRNA ligase (Q8U425; by sequence model)
- Pyrococcus horikoshii (strain ATCC 700860 / DSM 12428 / JCM 9974 / NBRC 100139 / OT-3): alaS, Alanine--tRNA ligase (O58035)
- Ralstonia nicotianae (strain ATCC BAA-1114 / GMI1000) (Ralstonia solanacearum): alaS, Alanine--tRNA ligase (Q8Y193; by sequence model)
- Rattus norvegicus (Rat): Aars2, Alanine--tRNA ligase, mitochondrial (D3ZX08; by sequence model); Aars1, Alanine--tRNA ligase, cytoplasmic (P50475; by sequence model)
- Renibacterium salmoninarum (strain ATCC 33209 / DSM 20767 / JCM 11484 / NBRC 15589 / NCIMB 2235): alaS, Alanine--tRNA ligase (A9WSC4; by sequence model)
- Rhizobium etli (strain ATCC 51251 / DSM 11541 / JCM 21823 / NBRC 15573 / CFN 42): alaS, Alanine--tRNA ligase (Q2K7T4; by sequence model)
- Rhizobium johnstonii (strain DSM 114642 / LMG 32736 / 3841) (Rhizobium leguminosarum bv. viciae): alaS, Alanine--tRNA ligase (Q1MFZ9; by sequence model)
- Rhizobium leguminosarum bv. viciae: alaS, Alanine--tRNA ligase (P24075)
- Rhizobium meliloti (strain 1021) (Ensifer meliloti) (Sinorhizobium meliloti): alaS, Alanine--tRNA ligase (P27866; by sequence model)
- Rhizorhabdus wittichii (strain DSM 6014 / CCUG 31198 / JCM 15750 / NBRC 105917 / EY 4224 / RW1) (Sphingomonas wittichii): alaS, Alanine--tRNA ligase (A5V3L0; by sequence model)
- Rhodococcus jostii (strain RHA1): alaS, Alanine--tRNA ligase (Q0S0N7; by sequence model)
- Rhodopirellula baltica (strain DSM 10527 / NCIMB 13988 / SH1): alaS, Alanine--tRNA ligase (Q7UFH9; by sequence model)
- Rhodopseudomonas palustris (strain ATCC BAA-98 / CGA009): alaS, Alanine--tRNA ligase (P61706; by sequence model)
- Rhodopseudomonas palustris (strain BisA53): alaS, Alanine--tRNA ligase (Q07R87; by sequence model)
- Rhodopseudomonas palustris (strain BisB18): alaS, Alanine--tRNA ligase (Q218Q3; by sequence model)
- Rhodopseudomonas palustris (strain BisB5): alaS, Alanine--tRNA ligase (Q13AB9; by sequence model)
- Rhodopseudomonas palustris (strain HaA2): alaS, Alanine--tRNA ligase (Q2ITM9; by sequence model)
- Rhodospirillum rubrum (strain ATCC 11170 / ATH 1.1.1 / DSM 467 / LMG 4362 / NCIMB 8255 / S1): alaS, Alanine--tRNA ligase (Q2RQI0; by sequence model)
- Rickettsia akari (strain Hartford): alaS, Alanine--tRNA ligase (A8GQ73; by sequence model)
- Rickettsia bellii (strain RML369-C): alaS, Alanine--tRNA ligase (Q1RKG2; by sequence model)
- Rickettsia canadensis (strain McKiel): alaS, Alanine--tRNA ligase (A8F078; by sequence model)
- Rickettsia conorii (strain ATCC VR-613 / Malish 7): alaS, Alanine--tRNA ligase (Q92G00; by sequence model)
- Rickettsia felis (strain ATCC VR-1525 / URRWXCal2) (Rickettsia azadi): alaS, Alanine--tRNA ligase (Q4UJT5; by sequence model)
- Rickettsia massiliae (strain Mtu5): alaS, Alanine--tRNA ligase (A8F323; by sequence model)
- Rickettsia prowazekii (strain Madrid E): alaS, Alanine--tRNA ligase (Q9ZCA4; by sequence model)
- Rickettsia rickettsii (strain Iowa): alaS, Alanine--tRNA ligase (B0BVK9; by sequence model)
- Rickettsia rickettsii (strain Sheila Smith): alaS, Alanine--tRNA ligase (A8GU16; by sequence model)
- Rickettsia typhi (strain ATCC VR-144 / Wilmington): alaS, Alanine--tRNA ligase (Q68VQ7; by sequence model)
- Roseiflexus castenholzii (strain DSM 13941 / HLO8): alaS, Alanine--tRNA ligase (A7NQA5; by sequence model)
- Roseiflexus sp. (strain RS-1): alaS, Alanine--tRNA ligase (A5UY81; by sequence model)
- Roseobacter denitrificans (strain ATCC 33942 / OCh 114) (Erythrobacter sp. (strain OCh 114)) (Roseobacter denitrificans): alaS, Alanine--tRNA ligase (Q165U5; by sequence model)
- Rubrobacter xylanophilus (strain DSM 9941 / JCM 11954 / NBRC 16129 / PRD-1): alaS, Alanine--tRNA ligase (Q1AWA6; by sequence model)
- Ruegeria pomeroyi (strain ATCC 700808 / DSM 15171 / DSS-3) (Silicibacter pomeroyi): alaS, Alanine--tRNA ligase (Q5LRU1; by sequence model)
- Ruegeria sp. (strain TM1040) (Silicibacter sp.): alaS, Alanine--tRNA ligase (Q1GHA1; by sequence model)
- Ruthia magnifica subsp. Calyptogena magnifica: alaS, Alanine--tRNA ligase (A1AXE0; by sequence model)
- Saccharolobus islandicus (strain L.S.2.15 / Lassen #1) (Sulfolobus islandicus): alaS, Alanine--tRNA ligase (C3MR87; by sequence model)
- Saccharolobus islandicus (strain M.14.25 / Kamchatka #1) (Sulfolobus islandicus): alaS, Alanine--tRNA ligase (C3MXH6; by sequence model)
- Saccharolobus islandicus (strain M.16.27) (Sulfolobus islandicus): alaS, Alanine--tRNA ligase (C3MZC2; by sequence model)
- Saccharolobus islandicus (strain M.16.4 / Kamchatka #3) (Sulfolobus islandicus): alaS, Alanine--tRNA ligase (C4KIK1; by sequence model)
- Saccharolobus islandicus (strain Y.G.57.14 / Yellowstone #1) (Sulfolobus islandicus): alaS, Alanine--tRNA ligase (C3N7E3; by sequence model)
- Saccharolobus islandicus (strain Y.N.15.51 / Yellowstone #2) (Sulfolobus islandicus): alaS, Alanine--tRNA ligase (C3NG91; by sequence model)
- Saccharolobus solfataricus (strain ATCC 35092 / DSM 1617 / JCM 11322 / P2) (Sulfolobus solfataricus): alaS, Alanine--tRNA ligase (P96041; by sequence model)
- Saccharomyces cerevisiae (strain ATCC 204508 / S288c) (Baker's yeast): ALA1, Alanine--tRNA ligase, mitochondrial (P40825; by sequence model)
- Saccharophagus degradans (strain 2-40 / ATCC 43961 / DSM 17024): alaS, Alanine--tRNA ligase (Q21L68; by sequence model)
- Saccharopolyspora erythraea (strain ATCC 11635 / DSM 40517 / JCM 4748 / NBRC 13426 / NCIMB 8594 / NRRL 2338): alaS, Alanine--tRNA ligase (A4FBD3; by sequence model)
- Salinibacter ruber (strain DSM 13855 / M31): alaS, Alanine--tRNA ligase (Q2S2B6; by sequence model)
- Salinispora arenicola (strain CNS-205): alaS, Alanine--tRNA ligase (A8LXY8; by sequence model)
- Salinispora tropica (strain ATCC BAA-916 / DSM 44818 / JCM 13857 / NBRC 105044 / CNB-440): alaS, Alanine--tRNA ligase (A4X5Z0; by sequence model)
- Salmonella arizonae (strain ATCC BAA-731 / CDC346-86 / RSK2980): alaS, Alanine--tRNA ligase (A9MFZ1; by sequence model)
- Salmonella choleraesuis (strain SC-B67): alaS, Alanine--tRNA ligase (Q57KU6; by sequence model)
- Salmonella paratyphi A (strain ATCC 9150 / SARB42): alaS, Alanine--tRNA ligase (Q5PF17; by sequence model)
- Salmonella paratyphi B (strain ATCC BAA-1250 / SPB7): alaS, Alanine--tRNA ligase (A9N0C1; by sequence model)
- Salmonella typhi: alaS, Alanine--tRNA ligase (Q8Z4D5; by sequence model)
- Salmonella typhimurium (strain LT2 / SGSC1412 / ATCC 700720): alaS, Alanine--tRNA ligase (Q8ZMK6; by sequence model)
- Schizosaccharomyces pombe (strain 972 / ATCC 24843) (Fission yeast): ala1, Alanine--tRNA ligase (O13914; by sequence model)
- Serratia proteamaculans (strain 568): alaS, Alanine--tRNA ligase (A8GA09; by sequence model)
- Shewanella amazonensis (strain ATCC BAA-1098 / SB2B): alaS, Alanine--tRNA ligase (A1S4E9; by sequence model)
- Shewanella baltica (strain OS155 / ATCC BAA-1091): alaS, Alanine--tRNA ligase (A3D783; by sequence model)
- Shewanella baltica (strain OS185): alaS, Alanine--tRNA ligase (A6WR16; by sequence model)
- Shewanella baltica (strain OS195): alaS, Alanine--tRNA ligase (A9KYF8; by sequence model)
- Shewanella denitrificans (strain OS217 / ATCC BAA-1090 / DSM 15013): alaS, Alanine--tRNA ligase (Q12PX7; by sequence model)
- Shewanella frigidimarina (strain NCIMB 400): alaS, Alanine--tRNA ligase (Q085Z9; by sequence model)
- Shewanella halifaxensis (strain HAW-EB4): alaS, Alanine--tRNA ligase (B0TK15; by sequence model)
- Shewanella loihica (strain ATCC BAA-1088 / PV-4): alaS, Alanine--tRNA ligase (A3QC89; by sequence model)
- Shewanella oneidensis (strain ATCC 700550 / JCM 31522 / CIP 106686 / LMG 19005 / NCIMB 14063 / MR-1): alaS, Alanine--tRNA ligase (Q8EBS1; by sequence model)
- Shewanella pealeana (strain ATCC 700345 / ANG-SQ1): alaS, Alanine--tRNA ligase (A8H1T6; by sequence model)
- Shewanella putrefaciens (strain CN-32 / ATCC BAA-453): alaS, Alanine--tRNA ligase (A4Y931; by sequence model)
- Shewanella sediminis (strain HAW-EB3): alaS, Alanine--tRNA ligase (A8FSV6; by sequence model)
- Shewanella sp. (strain ANA-3): alaS, Alanine--tRNA ligase (A0KU94; by sequence model)
- Shewanella sp. (strain MR-4): alaS, Alanine--tRNA ligase (Q0HL60; by sequence model)
- Shewanella sp. (strain MR-7): alaS, Alanine--tRNA ligase (Q0HXF8; by sequence model)
- Shewanella sp. (strain W3-18-1): alaS, Alanine--tRNA ligase (A1RHG5; by sequence model)
- Shewanella woodyi (strain ATCC 51908 / MS32): alaS, Alanine--tRNA ligase (B1KPS5; by sequence model)
- Shigella boydii serotype 18 (strain CDC 3083-94 / BS512): alaS, Alanine--tRNA ligase (B2U049; by sequence model)
- Shigella boydii serotype 4 (strain Sb227): alaS, Alanine--tRNA ligase (Q31X62; by sequence model)
- Shigella dysenteriae serotype 1 (strain Sd197): alaS, Alanine--tRNA ligase (Q32CN1; by sequence model)
- Shigella flexneri: alaS, Alanine--tRNA ligase (Q7UBU3; by sequence model)
- Shigella flexneri serotype 5b (strain 8401): alaS, Alanine--tRNA ligase (Q0T1C3; by sequence model)
- Shigella sonnei (strain Ss046): alaS, Alanine--tRNA ligase (Q3YYG6; by sequence model)
- Shouchella clausii (strain KSM-K16) (Alkalihalobacillus clausii): alaS, Alanine--tRNA ligase (Q5WHM8; by sequence model)
- Sinorhizobium medicae (strain WSM419) (Ensifer medicae): alaS, Alanine--tRNA ligase (A6U9N4; by sequence model)
- Sodalis glossinidius (strain morsitans): alaS, Alanine--tRNA ligase (Q2NVL2; by sequence model)
- Solibacter usitatus (strain Ellin6076): alaS, Alanine--tRNA ligase (Q01XA0; by sequence model)
- Sorangium cellulosum (strain So ce56) (Polyangium cellulosum (strain So ce56)): alaS, Alanine--tRNA ligase (A9FRF5; by sequence model)
- Sorghum bicolor (Sorghum) (Sorghum vulgare): Sb10g008780, Alanine--tRNA ligase, chloroplastic/mitochondrial (C5Z7K4; by sequence model)
- Sphingopyxis alaskensis (strain DSM 13593 / LMG 18877 / RB2256) (Sphingomonas alaskensis): alaS, Alanine--tRNA ligase (Q1GSD9; by sequence model)
- Staphylococcus aureus (strain COL): alaS, Alanine--tRNA ligase (Q5HFE4; by sequence model)
- Staphylococcus aureus (strain JH1): alaS, Alanine--tRNA ligase (A6U287; by sequence model)
- Staphylococcus aureus (strain JH9): alaS, Alanine--tRNA ligase (A5ITE3; by sequence model)
- Staphylococcus aureus (strain MRSA252): alaS, Alanine--tRNA ligase (Q6GG85; by sequence model)
- Staphylococcus aureus (strain MSSA476): alaS, Alanine--tRNA ligase (Q6G8V1; by sequence model)
- Staphylococcus aureus (strain MW2): alaS, Alanine--tRNA ligase (Q8NW87; by sequence model)
- Staphylococcus aureus (strain Mu3 / ATCC 700698): alaS, Alanine--tRNA ligase (A7X328; by sequence model)
- Staphylococcus aureus (strain Mu50 / ATCC 700699): alaS, Alanine--tRNA ligase (P67010; by sequence model)
- Staphylococcus aureus (strain N315): alaS, Alanine--tRNA ligase (P67011; by sequence model)
- Staphylococcus aureus (strain NCTC 8325 / PS 47): alaS, Alanine--tRNA ligase (Q2FXV9; by sequence model)
- Staphylococcus aureus (strain Newman): alaS, Alanine--tRNA ligase (A6QHF9; by sequence model)
- Staphylococcus aureus (strain USA300 / TCH1516): alaS, Alanine--tRNA ligase (A8Z4F6; by sequence model)
- Staphylococcus aureus (strain USA300): alaS, Alanine--tRNA ligase (Q2FGA8; by sequence model)
- Staphylococcus aureus (strain bovine RF122 / ET3-1): alaS, Alanine--tRNA ligase (Q2YT60; by sequence model)
- Staphylococcus epidermidis (strain ATCC 12228 / FDA PCI 1200): alaS, Alanine--tRNA ligase (Q8CSA7; by sequence model)
- Staphylococcus epidermidis (strain ATCC 35984 / DSM 28319 / BCRC 17069 / CCUG 31568 / BM 3577 / RP62A): alaS, Alanine--tRNA ligase (Q5HNT2; by sequence model)
- Staphylococcus haemolyticus (strain JCSC1435): alaS, Alanine--tRNA ligase (Q4L6W5; by sequence model)
- Staphylococcus saprophyticus subsp. saprophyticus (strain ATCC 15305 / DSM 20229 / NCIMB 8711 / NCTC 7292 / S-41): alaS, Alanine--tRNA ligase (Q49Y56; by sequence model)
- Staphylothermus marinus (strain ATCC 43588 / DSM 3639 / JCM 9404 / F1): alaS, Alanine--tRNA ligase (A3DNI3; by sequence model)
- Stenotrophomonas maltophilia (strain K279a): alaS, Alanine--tRNA ligase (B2FL33; by sequence model)
- Streptococcus agalactiae serotype III (strain NEM316): alaS, Alanine--tRNA ligase (Q8E600; by sequence model)
- Streptococcus agalactiae serotype Ia (strain ATCC 27591 / A909 / CDC SS700): alaS, Alanine--tRNA ligase (Q3K1P7; by sequence model)
- Streptococcus agalactiae serotype V (strain ATCC BAA-611 / 2603 V/R): alaS, Alanine--tRNA ligase (Q8E0C4; by sequence model)
- Streptococcus gordonii (strain Challis / ATCC 35105 / BCRC 15272 / CH1 / DL1 / V288): alaS, Alanine--tRNA ligase (A8AYI8; by sequence model)
- Streptococcus mutans serotype c (strain ATCC 700610 / UA159): alaS, Alanine--tRNA ligase (Q8CWY0; by sequence model)
- Streptococcus pneumoniae (strain ATCC BAA-255 / R6): alaS, Alanine--tRNA ligase (Q8DPC7; by sequence model)
- Streptococcus pneumoniae (strain CGSP14): alaS, Alanine--tRNA ligase (B2IQK0; by sequence model)
- Streptococcus pneumoniae (strain Hungary19A-6): alaS, Alanine--tRNA ligase (B1ICI3; by sequence model)
- Streptococcus pneumoniae serotype 2 (strain D39 / NCTC 7466): alaS, Alanine--tRNA ligase (Q04JW5; by sequence model)
- Streptococcus pneumoniae serotype 4 (strain ATCC BAA-334 / TIGR4): alaS, Alanine--tRNA ligase (Q97Q48; by sequence model)
- Streptococcus pyogenes serotype M1: alaS, Alanine--tRNA ligase (Q99Z57; by sequence model)
- Streptococcus pyogenes serotype M12 (strain MGAS2096): alaS, Alanine--tRNA ligase (Q1JB08; by sequence model)
- Streptococcus pyogenes serotype M12 (strain MGAS9429): alaS, Alanine--tRNA ligase (Q1JL53; by sequence model)
- Streptococcus pyogenes serotype M18 (strain MGAS8232): alaS, Alanine--tRNA ligase (Q8P0E6; by sequence model)
- Streptococcus pyogenes serotype M2 (strain MGAS10270): alaS, Alanine--tRNA ligase (Q1JG77; by sequence model)
- Streptococcus pyogenes serotype M28 (strain MGAS6180): alaS, Alanine--tRNA ligase (Q48SS4; by sequence model)
- Streptococcus pyogenes serotype M3 (strain ATCC BAA-595 / MGAS315): alaS, Alanine--tRNA ligase (P0DG24; by sequence model)
- Streptococcus pyogenes serotype M3 (strain SSI-1): alaS, Alanine--tRNA ligase (P0DG25; by sequence model)
- Streptococcus pyogenes serotype M4 (strain MGAS10750): alaS, Alanine--tRNA ligase (Q1J5Z4; by sequence model)
- Streptococcus pyogenes serotype M5 (strain Manfredo): alaS, Alanine--tRNA ligase (A2RDY3; by sequence model)
- Streptococcus pyogenes serotype M6 (strain ATCC BAA-946 / MGAS10394): alaS, Alanine--tRNA ligase (Q5XBH1; by sequence model)
- Streptococcus sanguinis (strain SK36): alaS, Alanine--tRNA ligase (A3CLY3; by sequence model)
- Streptococcus suis (strain 05ZYH33): alaS, Alanine--tRNA ligase (A4VVR3; by sequence model)
- Streptococcus suis (strain 98HAH33): alaS, Alanine--tRNA ligase (A4W221; by sequence model)
- Streptococcus thermophilus (strain ATCC BAA-250 / LMG 18311): alaS, Alanine--tRNA ligase (Q5M5L5; by sequence model)
- Streptococcus thermophilus (strain ATCC BAA-491 / LMD-9): alaS, Alanine--tRNA ligase (Q03LZ8; by sequence model)
- Streptococcus thermophilus (strain CNRZ 1066): alaS, Alanine--tRNA ligase (Q5M126; by sequence model)
- Streptomyces avermitilis (strain ATCC 31267 / DSM 46492 / JCM 5070 / NBRC 14893 / NCIMB 12804 / NRRL 8165 / MA-4680): alaS, Alanine--tRNA ligase (Q827S4; by sequence model)
- Streptomyces coelicolor (strain ATCC BAA-471 / A3(2) / M145): alaS, Alanine--tRNA ligase (Q9KXP9; by sequence model)
- Streptomyces griseus subsp. griseus (strain JCM 4626 / CBS 651.72 / NBRC 13350 / KCC S-0626 / ISP 5235): alaS, Alanine--tRNA ligase (B1W3I1; by sequence model)
- Stutzerimonas stutzeri (strain A1501) (Pseudomonas stutzeri): alaS, Alanine--tRNA ligase (A4VJB3; by sequence model)
- Sulfolobus acidocaldarius (strain ATCC 33909 / DSM 639 / JCM 8929 / NBRC 15157 / NCIMB 11770): alaS, Alanine--tRNA ligase (P35029; by sequence model)
- Sulfurihydrogenibium sp. (strain YO3AOP1): alaS, Alanine--tRNA ligase (B2V709; by sequence model)
- Sulfurimonas denitrificans (strain ATCC 33889 / DSM 1251) (Thiomicrospira denitrificans (strain ATCC 33889 / DSM 1251)): alaS, Alanine--tRNA ligase (Q30PA9; by sequence model)
- Sulfurisphaera tokodaii (strain DSM 16993 / JCM 10545 / NBRC 100140 / 7) (Sulfolobus tokodaii): alaS, Alanine--tRNA ligase (Q971J4; by sequence model)
- Sulfurovum sp. (strain NBC37-1): alaS, Alanine--tRNA ligase (A6Q747; by sequence model)
- Symbiobacterium thermophilum (strain DSM 24528 / JCM 14929 / IAM 14863 / T): alaS, Alanine--tRNA ligase (Q67MV8; by sequence model)
- Synechococcus elongatus (strain ATCC 33912 / PCC 7942 / FACHB-805) (Anacystis nidulans R2): alaS, Alanine--tRNA ligase (Q31PW3; by sequence model)
- Synechococcus sp. (strain ATCC 27144 / PCC 6301 / SAUG 1402/1) (Anacystis nidulans): alaS, Alanine--tRNA ligase (Q5N4B5; by sequence model)
- Synechococcus sp. (strain CC9311): alaS, Alanine--tRNA ligase (Q0I6G6; by sequence model)
- Synechococcus sp. (strain CC9605): alaS, Alanine--tRNA ligase (Q3AGN4; by sequence model)
- Synechococcus sp. (strain CC9902): alaS, Alanine--tRNA ligase (Q3AVV3; by sequence model)
- Synechococcus sp. (strain JA-2-3B'a(2-13)) (Cyanobacteria bacterium Yellowstone B-Prime): alaS, Alanine--tRNA ligase (Q2JLC4; by sequence model)
- Synechococcus sp. (strain JA-3-3Ab) (Cyanobacteria bacterium Yellowstone A-Prime): alaS, Alanine--tRNA ligase (Q2JTG8; by sequence model)
- Synechococcus sp. (strain RCC307): alaS, Alanine--tRNA ligase (A5GWM4; by sequence model)
- Synechococcus sp. (strain WH7803): alaS, Alanine--tRNA ligase (A5GPF9; by sequence model)
- Synechocystis sp. (strain ATCC 27184 / PCC 6803 / Kazusa): alaS, Alanine--tRNA ligase (P74423; by sequence model)
- Syntrophobacter fumaroxidans (strain DSM 10017 / MPOB): alaS, Alanine--tRNA ligase (A0LLA3; by sequence model)
- Syntrophomonas wolfei subsp. wolfei (strain DSM 2245B / Goettingen): alaS, Alanine--tRNA ligase (Q0AZQ1; by sequence model)
- Syntrophotalea carbinolica (strain DSM 2380 / NBRC 103641 / GraBd1) (Pelobacter carbinolicus): alaS, Alanine--tRNA ligase (Q3A1W0; by sequence model)
- Syntrophus aciditrophicus (strain SB): alaS, Alanine--tRNA ligase (Q2LPL7; by sequence model)
- Thermoanaerobacter pseudethanolicus (strain ATCC 33223 / 39E) (Clostridium thermohydrosulfuricum): alaS, Alanine--tRNA ligase (B0K994; by sequence model)
- Thermoanaerobacter sp. (strain X514): alaS, Alanine--tRNA ligase (B0K0Q1; by sequence model)
- Thermobifida fusca (strain YX): alaS, Alanine--tRNA ligase (Q47N66; by sequence model)
- Thermococcus kodakarensis (strain ATCC BAA-918 / JCM 12380 / KOD1) (Pyrococcus kodakaraensis (strain KOD1)): alaS, Alanine--tRNA ligase (Q5JIL7; by sequence model)
- Thermofilum pendens (strain DSM 2475 / Hrk 5): alaS, Alanine--tRNA ligase (A1RWQ1; by sequence model)
- Thermoplasma acidophilum (strain ATCC 25905 / DSM 1728 / JCM 9062 / NBRC 15155 / AMRC-C165): alaS, Alanine--tRNA ligase (Q9HJW4; by sequence model)
- Thermoplasma volcanium (strain ATCC 51530 / DSM 4299 / JCM 9571 / NBRC 15438 / GSS1): alaS, Alanine--tRNA ligase (Q97AH7; by sequence model)
- Thermosipho melanesiensis (strain DSM 12029 / CIP 104789 / BI429): alaS, Alanine--tRNA ligase (A6LMH9; by sequence model)
- Thermosynechococcus vestitus (strain NIES-2133 / IAM M-273 / BP-1): alaS, Alanine--tRNA ligase (Q8DH56; by sequence model)
- Thermotoga maritima (strain ATCC 43589 / DSM 3109 / JCM 10099 / NBRC 100826 / MSB8): alaS, Alanine--tRNA ligase (Q9X1B6; by sequence model)
- Thermotoga petrophila (strain ATCC BAA-488 / DSM 13995 / JCM 10881 / RKU-1): alaS, Alanine--tRNA ligase (A5IMH8; by sequence model)
- Thermotoga sp. (strain RQ2): alaS, Alanine--tRNA ligase (B1LBS9; by sequence model)
- Thermus thermophilus (strain ATCC 27634 / DSM 579 / HB8): alaS, Alanine--tRNA ligase (P74941; by sequence model)
- Thermus thermophilus (strain ATCC BAA-163 / DSM 7039 / HB27): alaS, Alanine--tRNA ligase (P61707; by sequence model)
- Thiobacillus denitrificans (strain ATCC 25259 / T1): alaS, Alanine--tRNA ligase (Q3SLA9; by sequence model)
- Treponema denticola (strain ATCC 35405 / DSM 14222 / CIP 103919 / JCM 8153 / KCTC 15104): alaS, Alanine--tRNA ligase (P61708)
- Treponema pallidum (strain DSM 117211 / Nichols): alaS, Alanine--tRNA ligase (O83980)
- Trichodesmium erythraeum (strain IMS101): alaS, Alanine--tRNA ligase (Q10VG8; by sequence model)
- Trichormus variabilis (strain ATCC 29413 / PCC 7937) (Anabaena variabilis): alaS, Alanine--tRNA ligase (Q3MGN4; by sequence model)
- Tropheryma whipplei (strain TW08/27) (Whipple's bacillus): alaS, Alanine--tRNA ligase (Q83HV0; by sequence model)
- Tropheryma whipplei (strain Twist) (Whipple's bacillus): alaS, Alanine--tRNA ligase (Q83GD1; by sequence model)
- Ureaplasma parvum serovar 3 (strain ATCC 27815 / 27 / NCTC 11736): alaS, Alanine--tRNA ligase (B1AJ08; by sequence model)
- Ureaplasma parvum serovar 3 (strain ATCC 700970): alaS, Alanine--tRNA ligase (Q9PQC2; by sequence model)
- Verminephrobacter eiseniae (strain EF01-2): alaS, Alanine--tRNA ligase (A1WIG8; by sequence model)
- Vesicomyosocius okutanii subsp. Calyptogena okutanii (strain HA): alaS, Alanine--tRNA ligase (A5CVU0; by sequence model)
- Vibrio campbellii (strain ATCC BAA-1116): alaS, Alanine--tRNA ligase (A7MYT5; by sequence model)
- Vibrio cholerae serotype O1 (strain ATCC 39315 / El Tor Inaba N16961): alaS, Alanine--tRNA ligase (Q56648; by sequence model)
- Vibrio cholerae serotype O1 (strain ATCC 39541 / Classical Ogawa 395 / O395): alaS, Alanine--tRNA ligase (A5F9B7; by sequence model)
- Vibrio parahaemolyticus serotype O3:K6 (strain RIMD 2210633): alaS, Alanine--tRNA ligase (Q87LR3; by sequence model)
- Vibrio vulnificus (strain CMCP6): alaS, Alanine--tRNA ligase (Q8DC49; by sequence model)
- Vibrio vulnificus (strain YJ016): alaS, Alanine--tRNA ligase (Q7MHR6; by sequence model)
- Wigglesworthia glossinidia brevipalpis: alaS, Alanine--tRNA ligase (Q8D2W8; by sequence model)
- Wolbachia pipientis wMel: alaS, Alanine--tRNA ligase (P61709; by sequence model)
- Wolbachia sp. subsp. Brugia malayi (strain TRS): alaS, Alanine--tRNA ligase (Q5GSS5; by sequence model)
- Wolinella succinogenes (strain ATCC 29543 / DSM 1740 / CCUG 13145 / JCM 31913 / LMG 7466 / NCTC 11488 / FDC 602W) (Vibrio succinogenes): alaS, Alanine--tRNA ligase (Q7MAD3; by sequence model)
- Xanthobacter versatilis: alaS, Alanine--tRNA ligase (A7IMR0; by sequence model)
- Xanthomonas campestris pv. campestris (strain 8004): alaS, Alanine--tRNA ligase (Q4UTR6; by sequence model)
- Xanthomonas campestris pv. campestris (strain ATCC 33913 / DSM 3586 / NCPPB 528 / LMG 568 / P 25): alaS, Alanine--tRNA ligase (Q8P9X0; by sequence model)
- Xanthomonas campestris pv. campestris (strain B100): alaS, Alanine--tRNA ligase (B0RTY1; by sequence model)
- Xanthomonas citri pv. citri (strain 306): alaS, Alanine--tRNA ligase (Q8PLQ0; by sequence model)
- Xanthomonas euvesicatoria pv. vesicatoria (strain 85-10) (Xanthomonas campestris pv. vesicatoria): alaS, Alanine--tRNA ligase (Q3BUQ7; by sequence model)
- Xanthomonas oryzae pv. oryzae (strain KACC10331 / KXO85): alaS, Alanine--tRNA ligase (Q5GYM8; by sequence model)
- Xanthomonas oryzae pv. oryzae (strain MAFF 311018): alaS, Alanine--tRNA ligase (Q2P1N1; by sequence model)
- Xanthomonas oryzae pv. oryzae (strain PXO99A): alaS, Alanine--tRNA ligase (B2SUD0; by sequence model)
- Xylella fastidiosa (strain 9a5c): alaS, Alanine--tRNA ligase (Q9PH22; by sequence model)
- Xylella fastidiosa (strain M12): alaS, Alanine--tRNA ligase (B0U1K9; by sequence model)
- Xylella fastidiosa (strain M23): alaS, Alanine--tRNA ligase (B2I6K2; by sequence model)
- Xylella fastidiosa (strain Temecula1 / ATCC 700964): alaS, Alanine--tRNA ligase (Q87F43; by sequence model)
- Yersinia enterocolitica serotype O:8 / biotype 1B (strain NCTC 13174 / 8081): alaS, Alanine--tRNA ligase (A1JK09; by sequence model)
- Yersinia pestis: alaS, Alanine--tRNA ligase (Q8ZBT8; by sequence model)
- Yersinia pestis (strain Pestoides F): alaS, Alanine--tRNA ligase (A4TQ52; by sequence model)
- Yersinia pestis bv. Antiqua (strain Angola): alaS, Alanine--tRNA ligase (A9R0V7; by sequence model)
- Yersinia pestis bv. Antiqua (strain Antiqua): alaS, Alanine--tRNA ligase (Q1C420)
- Yersinia pestis bv. Antiqua (strain Nepal516): alaS, Alanine--tRNA ligase (Q1CLK9; by sequence model)
- Yersinia pseudotuberculosis serotype I (strain IP32953): alaS, Alanine--tRNA ligase (Q66E68; by sequence model)
- Yersinia pseudotuberculosis serotype IB (strain PB1/+): alaS, Alanine--tRNA ligase (B2K5X9; by sequence model)
- Yersinia pseudotuberculosis serotype O:1b (strain IP 31758): alaS, Alanine--tRNA ligase (A7FLR7; by sequence model)
- Yersinia pseudotuberculosis serotype O:3 (strain YPIII): alaS, Alanine--tRNA ligase (B1JJA0; by sequence model)
- Zymomonas mobilis subsp. mobilis (strain ATCC 31821 / ZM4 / CP4): alaS, Alanine--tRNA ligase (Q9RNN8; by sequence model)

Literature: PMID:25817015, PMID:27911835, PMID:13783653, PMID:27622773, PMID:10966471, PMID:13672960, PMID:28493438
